Curated model of A. baumannii AB0057 (BioModels MODEL2406250011): Methionine and cysteine metabolism
Organism: Acinetobacter baumannii AB0057
25 reactions and 26 genes.

- Acetyl-CoA + L-homoserine <-> O-Acetyl-L-homoserine + CoA in the cytoplasm. Homoserine O trans acetylase (EC 2.3.1.31), encoded by 480119.5.peg.563. Rhea 13701, 13702; KEGG R01776; MetaNetX MNXR100736.
- O-Acetyl-L-homoserine + Hydrogen sulfide -> acetate + H+ + L-homocysteine in the cytoplasm. O acetylhomoserine  thiol  lyase (EC 2.5.1.49), encoded by 480119.5.peg.1855 or 480119.5.peg.3532. Rhea 27822, 27823; KEGG R01287; MetaNetX MNXR95631.
- O-Acetyl-L-homoserine + Reduced thioredoxin + thiosulfate(2-) <-> acetate + H+ + L-homocysteine + Sulfite + Oxidized thioredoxin in the cytoplasm. Cysteine synthase  Selenide (EC 2.5.1.49), encoded by 480119.5.peg.1855 or 480119.5.peg.3532. MetaNetX MNXR95635.
- O-Acetyl-L-serine + Reduced thioredoxin + thiosulfate(2-) <-> acetate + L-cysteine + H+ + Sulfite + Oxidized thioredoxin in the cytoplasm. cysteine synthase (Thiosulfate) (EC 2.5.1.47), encoded by 480119.5.peg.214 or 480119.5.peg.664.
- L-cysteine + H2O -> Hydrogen sulfide + Ammonium + pyruvate in the cytoplasm. Cysteine Desulfhydrase (EC 4.4.1.1, 4.4.1.28, 4.4.1.8), encoded by g.1744.peg.2352. Rhea 24931, 24932; KEGG R00782; MetaNetX MNXR96994.
- O-Acetyl-L-serine + Hydrogen sulfide -> acetate + L-cysteine + H+ in the cytoplasm. Cysteine synthase (EC 2.5.1.47, 2.5.1.65), encoded by 480119.5.peg.214 or 480119.5.peg.664. Rhea 14829, 14830; KEGG R00897; MetaNetX MNXR97007.
- Hydrogen sulfide + O-Succinyl-L-homoserine -> H+ + L-homocysteine + Succinate in the cytoplasm. O succinylhomoserine lyase  H2S (EC 4.2.99.9, 2.5.1.-, 2.5.1.48), encoded by g.1744.peg.2671 or g.1744.peg.239. Rhea 27826, 27827; KEGG R01288; MetaNetX MNXR104382.
- S-Adenosyl-L-homocysteine + H2O <-> Adenosine + L-homocysteine in the cytoplasm. Adenosylhomocysteinase (EC 3.3.1.1), encoded by g.1744.peg.1293 or g.1744.peg.2573.
- L-homocysteine + L-serine -> L-cystathionine + H2O in the cytoplasm. Cystathionine beta synthase (EC 4.2.1.22), no gene assigned. Rhea 10112, 10113; KEGG R01290; MetaNetX MNXR97019.
- L-cystathionine + H2O -> 2-Oxobutanoate + L-cysteine + Ammonium in the cytoplasm. Cystathionine g lyase (EC 4.4.1.1), no gene assigned. Rhea 14005, 14006; KEGG R01001; MetaNetX MNXR97012.
- L-cystathionine + H2O -> L-homocysteine + Ammonium + pyruvate in the cytoplasm. Cystathionine b-lyase (EC 4.4.1.8), encoded by 480119.5.peg.3396. Rhea 13965, 13966; KEGG R01286; MetaNetX MNXR96469.
- S-Adenosyl-L-methionine + L-homocysteine -> S-Adenosyl-L-homocysteine + H+ + L-methionine in the cytoplasm. Homocysteine S-methyltransferase (EC 2.1.1.10, 2.1.1.-), encoded by 480119.5.peg.976. Rhea 21820, 21821; KEGG R00650; MetaNetX MNXR100577.
- 5 Methyltetrahydropteroyltri L glutamate + S-Adenosyl-L-homocysteine + H+ <-> S-Adenosyl-L-methionine + Tetrahydropteroyltri L glutamate in the cytoplasm. Methyltransferase (EC 2.1.1.-), encoded by g.1744.peg.3616.
- S-Adenosyl-L-homocysteine + H2O <-> Adenine + S-Ribosyl-L-homocysteine in the cytoplasm. S-adenosylhomocysteine nucleosidase (EC 3.2.2.9), encoded by (g.1744.peg.3303 or g.1744.peg.3117) and (g.1744.peg.3117 or g.1744.peg.3303). Rhea 17805, 17806; KEGG R00194; MetaNetX MNXR95625.
- S-Ribosyl-L-homocysteine -> 4,5-dihydroxy-2,3-pentanedione + L-homocysteine in the cytoplasm. S-ribosylhomocysteine cleavage enzyme (EC 4.4.1.21), no gene assigned. Rhea 17753, 17754; KEGG R01291; MetaNetX MNXR104026.
- L-homocysteine + S-Methyl-L-methionine -> H+ + 2 L-methionine in the cytoplasm. Homocysteine Methyltransferase (EC 2.1.1.10), encoded by g.1744.peg.3190. Rhea 26337, 26338; KEGG R11063; MetaNetX MNXR100578.
- ATP + H2O + L-methionine -> S-Adenosyl-L-methionine + phosphate + Diphosphate in the cytoplasm. Methionine adenosyltransferase (EC 2.5.1.6), encoded by g.1744.peg.479. Rhea 21080, 21081; KEGG R00177; MetaNetX MNXR101407.
- 5-Methyltetrahydrofolate + L-homocysteine -> H+ + L-methionine + 5,6,7,8-Tetrahydrofolate in the cytoplasm. Methionine synthase (EC 2.1.1.13), encoded by 480119.5.peg.1026. Rhea 11172, 11173; KEGG R00946; MetaNetX MNXR101481.
- 5 Methyltetrahydropteroyltri L glutamate + L-homocysteine -> L-methionine + Tetrahydropteroyltri L glutamate in the cytoplasm. 5 methyltetrahydropteroyltriglutamate homocysteine S methyltransferase (EC 2.1.1.14), encoded by 480119.5.peg.764.
- 3 H2O + Hydrogen sulfide + 3 NADP+ <-> 5 H+ + 3 NADPH + Sulfite in the cytoplasm. Sulfite reductase (NADPH2) (EC 1.8.2.2, 1.8.1.2), encoded by unknown gene and g.1744.peg.2694. Rhea 13801, 13802; KEGG R00858; MetaNetX MNXR104650.
- 3-Mercaptolactate + NAD+ <-> H+ + 3-mercaptopyruvate + NADH in the cytoplasm. 3-Mercaptolactate:NAD+ Oxidoreductase (EC 1.1.1.27), encoded by g.1744.peg.260.
- hydrogen cyanide + 3-mercaptopyruvate -> H+ + pyruvate + thiocyanate in the cytoplasm. 3-mercaptopyruvate sulfurtransferase (EC 2.8.1.2), encoded by g.1744.peg.708. Rhea 21740, 21741; KEGG R03106; MetaNetX MNXR138585.
- Phosphoadenosine phosphosulfate + Reduced thioredoxin -> 2 H+ + adenosine 3,5-bismonophosphate(4-) + Sulfite + Oxidized thioredoxin in the cytoplasm. RE3009C, encoded by g.1744.peg.2236 and g.1744.peg.2236.
- Acetyl-CoA + L-serine -> O-Acetyl-L-serine + CoA in the cytoplasm. Serine acetyltransferase (EC 2.3.1.30), encoded by 480119.5.peg.1595 or 480119.5.peg.1647.
- L-serine -> Ammonium + pyruvate in the cytoplasm. L-Serine Ammonia-Lyase Ec:4.3.1.17, encoded by g.1744.peg.227 and g.1744.peg.227.

Genes: g.1744.peg.3616, g.1744.peg.1293, g.1744.peg.2573, g.1744.peg.3303, g.1744.peg.3117, 480119.5.peg.1855, 480119.5.peg.3532, g.1744.peg.2352, 480119.5.peg.214, 480119.5.peg.664, 480119.5.peg.3396, 480119.5.peg.976, g.1744.peg.3190, 480119.5.peg.563, g.1744.peg.260, g.1744.peg.708, g.1744.peg.479, 480119.5.peg.1026, 480119.5.peg.764, g.1744.peg.2236, 480119.5.peg.1595, 480119.5.peg.1647, g.1744.peg.2671, g.1744.peg.239, g.1744.peg.2694, g.1744.peg.227